DNA Damage Response (DDR) Pathway
Examining transcriptional changes to DNA replication and repair factors over uveal melanoma subtypes. Melanie Kucherlapati. BMC Cancer. 2018;18:818. PMC6092802, F7

DNA Damage Response (DDR) Pathway. Selected genes in study (blue) []

Possible Homo sapiens genes, matched automatically to the figure's text: RAD17, RAD1, HUS1, MDC1, TOPBP1, BRCA1, CHEK2, CHEK1
